Pathway figure: Outline of the pathway of conversion of arachidonic acid to eicosanoids
Paper: Can Early Omega-3 Fatty Acid Exposure Reduce Risk of Childhood Allergic Disease?. Elizabeth A. Miles, et al. Nutrients. 2017 Jul;9(7):784. PMC5537898, F2
Automatic matches of the figure's words to Homo sapiens gene names (unchecked): COX6B2, TES, COX10, COX4I1, COX17, COX8A, COX7A1, COX7A2, COX5B, COX6A1, COX4I2, COX5A, COX15, COX7B, ALOX5, COX11, COX6B1, COX8C, COX6A2, COX7B2

Caption: Outline of the pathway of conversion of arachidonic acid to eicosanoids. Abbreviations used: COX, cyclooxygenase; Cyt P450, cytochrome P450; HETE, hydroxyeicosatetraenoic acid; LOX, lipoxygenase.
